PALS2 (membrane protein, palmitoylated 6 (MAGUK p55 subfamily member 6))
Signalling relations curated in SPIKE. Organism: Homo sapiens.

Upstream: MYC activates (+) PALS2 by transcription regulation. MYC putative target genes [Zeller 2006, PMID 17093053]
Interacts with: PARN (Y2H) [PMID 15231747]; THOP1 (Y2H) [PMID 15231747]; DNM2 (Y2H) [PMID 15231747]; SNX9 (Y2H) [PMID 15231747]; EIF3G (Y2H) [PMID 15231747]; SMARCA4 (Y2H) [PMID 15231747]; EXOSC10 (Y2H) [PMID 15231747]; DYNLRB1 (Y2H) [PMID 15231747]; MTREX (Y2H) [PMID 15231747]; ARHGAP18 (Y2H) [PMID 15231747]; KNSTRN (Y2H) [PMID 15231747]; AATF (Y2H) [PMID 15231747]